Organism: Homo sapiens
Source: CollecTRI2
Regulator class: transcription cofactor
Content: signed links from curated resources and from text mining of abstracts (ExTRI2); counts in brackets are statements of an increase or a decrease

Activated targets (8):
- JUN (Jun proto-oncogene, AP-1 transcription factor subunit): ExTRI2 (3 up, 0 down); PMID 26396236, 15674337
- CDH1 (cadherin 1): ExTRI2; PMID 24714932
- MYF5 (myogenic factor 5): ExTRI2; PMID 15674337
- ATG7 (autophagy related 7): ExTRI2; PMID 31184563
- SOX9 (SRY-box transcription factor 9): ExTRI2 (2 up, 0 down); PMID 15674337
- MYOG (myogenin): ExTRI2; PMID 15674337
- BAX (BCL2 associated X, apoptosis regulator): ExTRI2 (2 up, 1 down); PMID 27447746, 26050197, 23982470
- BECN1 (beclin 1): ExTRI2; PMID 27447746

Repressed targets (32):
- AKT1 (AKT serine/threonine kinase 1): ExTRI2; PMID 27447746
- BCAR1 (BCAR1 scaffold protein, Cas family member): ExTRI2; PMID 36375119
- BCL2 (BCL2 apoptosis regulator): ExTRI2 (1 up, 7 down); PMID 27447746, 24272202, 25173640, 23982470, 24264312, 24969561
- BCL2L1 (BCL2 like 1): ExTRI2; PMID 27447746
- BCL6 (BCL6 transcription repressor): ExTRI2 (0 up, 2 down); PMID 29408281
- BIRC5 (baculoviral IAP repeat containing 5): ExTRI2; PMID 27447746
- BSG (basigin (Ok blood group)): ExTRI2; PMID 26050197
- CASP3 (caspase 3): ExTRI2 (1 up, 2 down); PMID 31324015, 23982470, 25115181
- CCNB1 (cyclin B1): ExTRI2 (0 up, 2 down); PMID 27447746, 23982470
- CCND1 (cyclin D1): ExTRI2 (1 up, 7 down); PMID 26050197, 26524254, 23982470, 24272202, 25173640, 24264312
- CDC25B (cell division cycle 25B): ExTRI2; PMID 27447746
- CDK1 (cyclin dependent kinase 1): ExTRI2; PMID 26050197
- CDKN1A (cyclin dependent kinase inhibitor 1A): ExTRI2 (0 up, 2 down); PMID 26050197, 22969701
- CDKN2A (cyclin dependent kinase inhibitor 2A): ExTRI2; PMID 29408281
- CTNNB1 (catenin beta 1): ExTRI2; PMID 30916818
- EDN1 (endothelin 1): ExTRI2; PMID 29536130
- FBXW7 (F-box and WD repeat domain containing 7): ExTRI2; PMID 26050197
- HSP90B1 (heat shock protein 90 beta family member 1): ExTRI2; PMID 26050197
- HSPA5 (heat shock protein family A (Hsp70) member 5): ExTRI2; PMID 26050197
- ISYNA1 (inositol-3-phosphate synthase 1): ExTRI2; PMID 16274887
- MMP2 (matrix metallopeptidase 2): ExTRI2; PMID 31324015
- MMP9 (matrix metallopeptidase 9): ExTRI2 (0 up, 8 down); PMID 31324015, 26050197, 24272202, 25173640, 24264312, 24969561
- MTOR (mechanistic target of rapamycin kinase): ExTRI2; PMID 26050197
- NR3C1 (nuclear receptor subfamily 3 group C member 1): ExTRI2 (2 up, 1 down); PMID 20354172
- PPP3CA (protein phosphatase 3 catalytic subunit alpha): ExTRI2; PMID 26662056
- PRMT1 (protein arginine methyltransferase 1): ExTRI2; PMID 8663146, 32231994
- PTHLH (parathyroid hormone like hormone): ExTRI2; PMID 26662056
- RUNX1 (RUNX family transcription factor 1): ExTRI2; PMID 29408281
- SNAI2 (snail family transcriptional repressor 2): ExTRI2; PMID 26050197
- TOP1 (DNA topoisomerase I): ExTRI2; PMID 26050197
- TP53 (tumor protein p53): ExTRI2 (1 up, 1 down); PMID 29408281, 27447746
- XIAP (X-linked inhibitor of apoptosis): ExTRI2; PMID 27447746

Targets with no sign in the literature, given a negative sign by the database's default rules (8):
- TOB1 (transducer of ERBB2, 1): ExTRI2; PMID 20513747
- FOXO3 (forkhead box O3): ExTRI2; PMID 25843800
- FOLH1 (folate hydrolase 1): ExTRI2; PMID 26524254
- PABPC1 (poly(A) binding protein cytoplasmic 1): ExTRI2; PMID 34060423
- CARM1 (coactivator associated arginine methyltransferase 1): ExTRI2; PMID 14734530
- BTG3 (BTG anti-proliferation factor 3): ExTRI2; PMID 9632145
- BTG2 (BTG anti-proliferation factor 2): ExTRI2; PMID 9712883
- TOB2 (transducer of ERBB2, 2): ExTRI2; PMID 10940559

Regulator: BTG1 (BTG anti-proliferation factor 1)
